Operon: Sugar Uptake Inactivation II (SMP0002209, PW002277)

Organism: Escherichia coli
Category: Protein

Summary:
The sugar uptake operon is a polycistronic operon consisting of ptsH, ptsI, and crr. The expression of these genes are controlled by CRP-cAMP DNA-binding transcriptional dual regulator binding at -60.5, -42.5, -63.5, or -48.5 bp in order to activate transcription. As for the repression of the operon, NagC (NagC DNA-binding transcriptional dual regulator) binds to 7, -35.5, 13 or 16 to repress the operon. Other methods of repression include Mlc (Mlc DNA-binding transcriptional repressor) binding to 13 bp site and Cra (Cra DNA-binding transcriptional dual regulator) binding to -55.5

Steps:
1. Protein mlc (mlc) => Protein mlc (mlc) (the change is not specified)

Proteins:
Protein mlc (mlc, P50456)